Oxidative phosphorylation in Wickerhamomyces canadensis (Yeast) (Pichia canadensis)

Class: Energy metabolism

Member: Cytochrome c oxidase subunit 1, gene COX1, UniProt P48868, EC 7.1.1.9
  4 Fe(II)-[cytochrome c] + O2 + 8 H(+)(in) => 4 Fe(III)-[cytochrome c] + 2 H2O + 4 H(+)(out) [RHEA:11436]
  Cofactors: heme, Cu cation
  Location: Mitochondrion inner membrane; Multi-pass membrane protein
  Evidence for the pathway: by similarity
